Network analysis
Molecular network, pathway, and functional analysis of time-dependent gene changes associated with pancreatic cancer susceptibility to oncolytic vaccinia virotherapy. Dana Haddad, et al. Mol Ther Oncolytics. 2016;3:16008. PMC4824563, F3

Network analysis. (a) Nine major networks were then identified by 6 hours, and by 24 hours, more than 25 networks were identified utilizing involved genes at each time point. (b) Top network at 6 hours postinfection. The top network at 6 hours postinfection included genes with functions related to Cell Death and Cellular Development and involved mostly downregulated genes such as Il8, hmox1, bcl3, BIRC3, cxcl2, IRF1, cx3cl1, cdkna (26 genes). (c) Top network at 24 hours postinfection which demonstrated mostly downregulation of gene expression. At 24 hours postinfection, the top network functions involved gene expression, infection mechanism, and tumor morphology and involved up- and downregulated genes such as TP53, GSR, TRIO, HSPA1L, PLK2, ABL2 (35 genes).

Text mining of the figure suggests these Homo sapiens genes: SOCS1, TRIB2, BIRC3, TNFRSF1B, IRF1, TM4SF1, HMOX1, ID1, BCL3, CEBPD, AIRE, USP3, RHOB, GBP1, EFNA1, TERC, TAP2, ABL2, STRN3, GART, SON, ACSL3, TP53, GSR, ENG, TAGLN2, TRIO, MBNL2, MTDH, PLK2, DUT
